Protein complexes predicted from mass spectrometry experiments, hu.MAP 3.0, confidence level 1 of 6 (1 is the highest)
Organism: Homo sapiens
Each line gives the genes, then the name.

PDAP1, NIT1 -> Complex 04560.1
PGGT1B, ARL10, HEYL -> Complex 04561.1
APOD, ARHGAP36 -> Complex 04562.1
GPX1, CGGBP1 -> Complex 04563.1
FGF2, IL7R, PRDM10, GMEB2, GMEB1 -> Complex 04564.1
METTL23, PRCC, SENP6, ZDBF2, PRPF19 -> Complex 04565.1
STUM, TAPT1, RIC3, SUCO -> Complex 04566.1
DEPDC1, ITM2B -> Complex 04567.1
C2CD2L, PCDHB8, PCDHB10, PCDHB9, PCDHB5, PCDHB3 -> Complex 04568.1
MCCD1, PDSS1 -> Complex 04569.1
B4GALT2, ARHGAP4, RGL3, ARAP3, LENG9, ZNF281 -> Complex 04570.1
ELL, EAF1, ELL3, ICE1 -> Complex 04571.1
TRIM59, ABHD5, TMEM38B -> Complex 04572.1
POU2F2, AQP3, CYBC1, TMEM147 -> Complex 04573.1
PTPN12, PSTPIP2 -> Complex 04574.1
CENPB, TRIM41 -> Complex 04575.1
ART1, CD226, OR52N5, ABHD8 -> Complex 04576.1
POP7, DDX31 -> Complex 04577.1
MGAT5B, NTAN1 -> Complex 04578.1
GRK2, GRK3 -> Complex 04579.1
PHOSPHO1, RNPEPL1 -> Complex 04580.1
EPHA2, ACVR2B -> Complex 04581.1
PCF11, PHLDA2, TSEN54, TSEN2, CLP1, TSEN34, AMMECR1 -> Complex 04582.1
KLHL17, ARMC10, KLHL3 -> Complex 04583.1
IFNA14, TRIM21 -> Complex 04584.1
MMP3, MMEL1, TIGD7 -> Complex 04585.1
MANEA, OLFM1 -> Complex 04586.1
DAZAP2, LHFPL6 -> Complex 04587.1
ERBIN, CCDC106 -> Complex 04588.1
TLCD2, SLC6A20 -> Complex 04589.1
CCDC91, ANGPTL3 -> Complex 04590.1
N4BP1, HARS1, NR2C2AP, SGCZ, PLXNA4, RANGRF -> Complex 04591.1
RASSF2, STK4, STK3, RASSF6 -> Complex 04592.1
CEP152, CEP63 -> Complex 04593.1
ZFY, ZFX, NSD1 -> Complex 04594.1
P2RY1, SERINC3 -> Complex 04595.1
USP19, NXNL2, AURKC -> Complex 04596.1
KLRC3, TAS1R2, ADAM2, LRRC3 -> Complex 04597.1
MAST4, SLC9A4, IL37 -> Complex 04598.1
LONP1, DALRD3 -> Complex 04599.1
